A compound

[Properties]
* Formula: C4H7O5P
* Exact mass: 166.0031
* Mol weight: 166.07

[Reactions]
* this compound <=> Demethylphosphinothricin (R08877)
* 3-Phosphinomethylmalate <=> this compound (R08888)

[Pathways]
* Phosphonate and phosphinate metabolism (map00440)
* Biosynthesis of secondary metabolites (map01110)

The compound described above: Deamino-alpha-keto-demethylphosphinothricin
KEGG compound C17948
Also called: 4-(Hydroxyphosphinyl)-2-oxobutyric acid; 2-Oxo-4-phosphinobutanoate; 4-Hydrohydroxyphosphoryl-2-oxobutanoate

[Cross-references]
* PubChem: 96024169
* ChEBI: 81404
* KNApSAcK: C00000796
* J-GLOBAL: J243.050I
